Causal activity model. Organism: Saccharomyces cerevisiae S288C.

1. ATP-dependent protein folding chaperone, enabled by CPX-2156 [direct assay: PMID 16762366]
   part of: protein folding [PMID 16762366]
   primary input: ACT1 [PMID 16762366]
Other statements:
- CPX-2156 (active in cytosol) [author statement supported by traceable reference: PMID 16762366]

Gene products: ACT1, CPX-2156

Model: CPX-2156 Scer